Prostaglandin H2
Ovis, Comparative Toxicogenomics Database, MeSH D044262

Interactions in context:
- [PTGS1 protein results in increased metabolism of prostaglandin G2] which results in increased chemical synthesis of Prostaglandin H2 (PMID 7775455)
